MNXR189721: Methionine oxidation (spontaneous)

Reaction: L-methionine (S)-S-oxide (MNXM1106045) + H2O (WATER) = H2O2 (MNXM732620) + L-methionine (MNXM738804)
Mass and charge balanced.
Compounds:
- L-methionine (S)-S-oxide (MNXM1106045; chebi:58772), C5H11NO3S, charge 0, SMILES C[S@](=O)CC[C@H]([NH3+])C(=O)[O-]
- H2O (WATER; mnx:WATER), H2O, charge 0, SMILES [H]O[H]
- H2O2 (MNXM732620; chebi:16240), H2O2, charge 0, SMILES [H]OO[H]
- L-methionine (MNXM738804; chebi:57844), C5H11NO2S, charge 0, SMILES CSCC[C@H]([NH3+])C(=O)[O-]

The same reaction in each source database:
- BiGG METOX1s (Methionine oxidation (spontaneous)): H2O H2O + L-Methionine Sulfoxide = Hydrogen peroxide + L-Methionine
- MetaCyc RXN0-7187: L-methionine + hydrogen peroxide => L-methionine-(S)-S-oxide + H2O
